Postlanosterol sterol biosynthetic pathway in Saprolegnia parasitica
Clotrimazole as a Potent Agent for Treating the Oomycete Fish Pathogen Saprolegnia parasitica through Inhibition of Sterol 14α-Demethylase (CYP51). Andrew G. S. Warrilow, et al. Appl Environ Microbiol. 2014 Oct;80(19):6154-6166. PMC4178690, F11

Postlanosterol sterol biosynthetic pathway in Saprolegnia parasitica. The postlanosterol biosynthetic pathway was elucidated based on the sterol metabolites observed () and by searching the S. parasitica genome database using homologs from A. euteiches, A. fumigatus, and H. sapiens. Dashed lines indicate reactions that involve several enzymes.

Candidate Homo sapiens genes, from OCR of the figure and alias matching: CYP51A1
